Ortholog: isocitrate dehydrogenase kinase/phosphatase
KEGG ortholog K00906
Symbol: aceK
EC: 2.7.11.5, 3.1.3.-

Functional classification:
* KEGG Orthology (KO) > Not Included in Pathway or Brite > Unclassified: metabolism > Enzymes with EC numbers
* Enzymes > 2. Transferases > 2.7  Transferring phosphorus-containing groups > 2.7.11  Protein-serine/threonine kinases > 2.7.11.5  [isocitrate dehydrogenase (NADP+)] kinase

Genes in model organisms:
* Escherichia coli K-12 MG1655: aceK
* Pseudomonas aeruginosa PAO1: aceK

Cross-references:
* COG: COG4579
* GO: 0008772

References:
* Klumpp DJ et al. Nucleotide sequence of aceK, the gene encoding isocitrate dehydrogenase kinase/phosphatase. J Bacteriol 170:2763-9 (1988) PMID:2836370
